caffeine, sodium benzoate drug combination
organism not stated, Comparative Toxicogenomics Database, MeSH C025741

Interactions in context:
- caffeine, sodium benzoate drug combination inhibits the reaction [Bilirubin binds to ALB protein] (PMID 5561865)
